Reaction: NAD+ + 3alpha-Hydroxy-5alpha-pregnan-20-one <-> NADH + H+ + 5alpha-Pregnane-3beta-ol-20-one (SABIO-RK)

Homo sapiens: With NAD(+) or NADP(+) as acceptor (EC 1.1.1), HSD17B6 (O14756). Source: Molecular characterization of a first human 3(alpha-->beta)-hydroxysteroid epimerase (PMID 10896656).
  - 3alpha-Hydroxy-5alpha-pregnan-20-one + NAD+ => 5alpha-Pregnane-3beta-ol-20-one + NADH + H+; tissue liver; recombinant; pH 7.4, 37 °C; concentration(NAD+) 0.001 M, Km(3alpha-Hydroxy-5alpha-pregnan-20-one) 3e-06 M